FURIN: pathway-derived functional interactions
Reactome functional interaction network. Organism: Homo sapiens.

FURIN acts on [activation, catalysis] GPC3, NGF, NOTCH1.
FURIN acts on [activation] CX3CR1, NCL.
FURIN acts on [catalysis, same reaction] ADAM17.
FURIN acts on [catalysis] ACE2, AGRN, BACE1, BGLAP, COL23A1, COL25A1, COL26A1, F10, F2, F7, F9, FBN1, FBN2, FLG, GAS6, GPC1, GPC2, GPC4, GPC5, GPC6, GPIHBP1, HSPG2, LPL, MMP11, MMP14, MMP16, NODAL, NOTCH2, NOTCH3, NOTCH4, PDGFA, PDGFB, PROC, PROS1, PROZ, SDC1, SDC2, SDC3, SDC4, TGFB1.
FURIN is acted on by [activation] ANGPTL3, ANGPTL4, ANGPTL8, HAVCR1, NRP1.
FURIN is acted on by [expression control] SP1.
FURIN is functionally linked, without direction, to [catalysis, inhibition] ANTXR1, ANTXR2.
FURIN is functionally linked, without direction, to [same reaction] MMP7, PLG, TMPRSS2.